Recombinant Antigen of Type 2 Porcine Reproductive and Respiratory Syndrome Virus (PRRSV-2) Promotes M1 Repolarization of Porcine Alveolar Macrophages and Th1 Type Response
Recombinant Antigen of Type 2 Porcine Reproductive and Respiratory Syndrome Virus (PRRSV-2) Promotes M1 Repolarization of Porcine Alveolar Macrophages and Th1 Type Response. Rika Wahyuningtyas, et al. Vaccines (Basel). 2021 Sep;9(9):1009. PMC8473084, F4

Network displaying the predicted interaction of signaling pathways and cytokine-related genes involved in immune response process. (a) Relationship between enriched pathways enhanced by up-regulated genes by A1 induction. Nodes represent each pathway; two nodes are connected if they share 20% or more genes. Darker nodes are more significantly enriched gene sets. Bigger nodes indicate larger gene sets. Thicker edges represent more overlapped genes. (b) Rap1 signaling pathways mediate TCR signaling pathway activation, thus promote proliferation, survival, and gene activation. Three out of 50 up-regulated genes are represented by the red box. (c) Protein-protein interactions involved in the activity of the immune response. Nodes with different colors represent different enriched proteins.

Possible Homo sapiens genes, matched automatically to the figure's text: LAT, OTP, TAM, PIK3CB, EZH2, EED, AEBP2
